A compound

Properties
Formula: C9H11N5O2
Exact mass: 221.0913
Mol weight: 221.22

Reactions
this compound + Glutathione disulfide + H2O <=> 6-Pyruvoyltetrahydropterin + 2 Glutathione (R03984, EC 1.5.4.1)

Pathways
Folate biosynthesis (map00790)

The compound described above: Pyrimidodiazepine
KEGG compound C02587
Also called: 2-Amino-6-acetyl-3,7,8,9-tetrahydro-3H-pyrimido[4,5-b][1,4]diazepin-4-one

Cross-references
PubChem: 5579
J-GLOBAL: J2.378.467J
